Candidate Homo sapiens genes, from OCR of the figure and alias matching: TNF, NFKBIA, RELA, AANAT

Caption: Schematic representation of TNF’s dual effect on rat pinealocytes. TNF stimulates TNF-R1, leading to internalization of the receptor and activation of the NFKB pathway. This activation is mediated by the degradation of NFKBIA and depends on its phosphorylation (Neumann and Naumann, ). Next, we observed the nuclear translocation of the p50/p50 and p50/RelA dimers. p50/p50 NFKB acts to inhibit gene transcription, whereas p50/RelA activates gene transcription. We have shown previously that TNF inhibits the transcription of Aanat, which encodes the key protein for melatonin synthesis (Fernandes et al., ). In fact, TNF inhibits melatonin synthesis. Here, we also show that the nuclear translocation of p50/RelA induces the transcription of iNOS, a hallmark enzyme of inflammatory responses. We suggest that the mechanism of action of TNF, as determined in the present paper, is the molecular basis for understanding the inhibition of melatonin synthesis that occurs at the beginning of an innate immune response.
Paper: Molecular Basis for Defining the Pineal Gland and Pinealocytes as Targets for Tumor Necrosis Factor. Claudia Emanuele Carvalho-Sousa, et al. Front Endocrinol (Lausanne). 2011;2:10. PMC3356111, F9
Pathway figure: Schematic representation of TNF’s dual effect on rat pinealocytes
